A mathematical model

Compartments: compartment (size 1)

Species
- TF: initial 0.001
- VII: initial 10
- VII-TF: symbol VII_TF; initial 0
- VIIa: initial 0.5
- VIIa-TF: symbol VIIa_TF; initial 0
- Xa: initial 0
- Xa-VII-TF: symbol Xa_VII_TF; initial 0
- IIa: initial 0
- IIa-VII-TF: symbol IIa_VII_TF; initial 0
- X: initial 135
- X-VIIa-TF: symbol X_VIIa_TF; initial 0
- X-VII-TF: symbol X_VII_TF; initial 0
- IX: initial 70
- IX-VIIa-TF: symbol IX_VIIa_TF; initial 0
- IX-VII-TF: symbol IX_VII_TF; initial 0
- IXa: initial 0
- VII-Xa: symbol VII_Xa; initial 0
- VII-IIa: symbol VII_IIa; initial 0
- V: initial 20
- V-IIa: symbol V_IIa; initial 0
- VIII: initial 0.3
- VIII-IIa: symbol VIII_IIa; initial 0
- VIIIa: initial 0
- Xa-IX: symbol Xa_IX; initial 0
- Xa-V: symbol Xa_V; initial 0
- Va: initial 0
- Xa-VIII: symbol Xa_VIII; initial 0
- II: initial 1400
- Xa-II: symbol Xa_II; initial 0
- IX-P9s: symbol IX_P9s; initial 0
- P9s: initial 5e-08
- IXa-P9s: symbol IXa_P9s; initial 0
- IXa-P9s*: symbol IXa_P9s_0; initial 0
- P9s*: symbol P9s_0; initial 5e-08
- P10s: initial 150
- X-P10s: symbol X_P10s; initial 0
- Xa-P10s: symbol Xa_P10s; initial 0
- P5s: initial 50
- V-P5s: symbol V_P5s; initial 0
- Va-P5s: symbol Va_P5s; initial 0
- P8s: initial 5e-06
- VIII-P8s: symbol VIII_P8s; initial 0
- VIIIa-P8s: symbol VIIIa_P8s; initial 0
- II-P2s: symbol II_P2s; initial 0
- P2s: initial 0.5
- IIa-P2s: symbol IIa_P2s; initial 0
- AP-Psub: symbol AP_Psub; initial 0
- PL: initial 0.00015
- Psub: initial 0.0001
- PL-Psub: symbol PL_Psub; initial 0
- AP: initial 0
- PL-AP: symbol PL_AP; initial 0
- PL-AP-Psub: symbol PL_AP_Psub; initial 0
- PL-IIa: symbol PL_IIa; initial 0
- PL-Psub-IIa: symbol PL_Psub_IIa; initial 0
- V-P5s-Xa-P10s: symbol V_P5s_Xa_P10s; initial 0
- V-P5s-IIa-P2s: symbol V_P5s_IIa_P2s; initial 0
- IIa-P10s: symbol IIa_P10s; initial 0
- V-P5s-IIa-P10s: symbol V_P5s_IIa_P10s; initial 0
- X-P10s-VIIIa-P8s-IXa-P9s: symbol X_P10s_VIIIa_P8s_IXa_P9s; initial 0
- VIIIa-P8s-IXa-P9s: symbol VIIIa_P8s_IXa_P9s; initial 0
- VIIIa-P8s-IXa-P9s*: symbol VIIIa_P8s_IXa_P9s_0; initial 0
- X-P10s-VIIIa-P8s-IXa-P9s*: symbol X_P10s_VIIIa_P8s_IXa_P9s_0; initial 0
- VIII-P8s-Xa-P10s: symbol VIII_P8s_Xa_P10s; initial 0
- VIII-P8s-IIa-P2s: symbol VIII_P8s_IIa_P2s; initial 0
- VIII-P8s-IIa-P10s: symbol VIII_P8s_IIa_P10s; initial 0
- II-P2s-Va-P5s-Xa-P10s: symbol II_P2s_Va_P5s_Xa_P10s; initial 0
- Va-P5s-Xa-P10s: symbol Va_P5s_Xa_P10s; initial 0
- Xa-P10s-IX-P9s: symbol Xa_P10s_IX_P9s; initial 0
- APC: initial 0
- APC-VIIIa-P8s: symbol APC_VIIIa_P8s; initial 0
- VIIIa-P8s-i: symbol VIIIa_P8s_i; initial 0
- APC-Va-P8s: symbol APC_Va_P8s; initial 0
- Va-P8s: symbol Va_P8s; initial 0
- Va-P8s-i: symbol Va_P8s_i; initial 0
- APC-Va-P5s-Xa-P10s: symbol APC_Va_P5s_Xa_P10s; initial 0
- Va-P5s-Xa-P10s-i: symbol Va_P5s_Xa_P10s_i; initial 0
- APC-VIIIa-P8s-IXa-P9s: symbol APC_VIIIa_P8s_IXa_P9s; initial 0
- VIIIa-P8s-IXa-P9s-i: symbol VIIIa_P8s_IXa_P9s_i; initial 0
- APC-VIIIa-P8s-IXa-P9s*: symbol APC_VIIIa_P8s_IXa_P9s_0; initial 0
- VIIIa-P8s-IXa-P9s*-i: symbol VIIIa_P8s_IXa_P9s__i; initial 0
- TFPI: initial 3
- TFPI-Xa: symbol TFPI_Xa; initial 0
- TFPI-Xa-VIIa-TF: symbol TFPI_Xa_VIIa_TF; initial 0
- Xa-VIIa-TF: symbol Xa_VIIa_TF; initial 0
- IIa-i: symbol IIa_i; initial 0
- ATIII: initial 3000
- ATIII-IXa: symbol ATIII_IXa; initial 0
- IXa-i: symbol IXa_i; initial 0
- ATIII-Xa: symbol ATIII_Xa; initial 0
- Xa-i: symbol Xa_i; initial 0
- ATIII-IIa: symbol ATIII_IIa; initial 0
- VIIa-TF-ATIII: symbol VIIa_TF_ATIII; initial 0
- PC: initial 0
- PC-IIa: symbol PC_IIa; initial 0
- IIa-TM: symbol IIa_TM; initial 0
- TM: initial 0
- IIa-TM-PC: symbol IIa_TM_PC; initial 0

Reactions
1. R01: VII + TF <=> VII-TF
   rate = compartment * (k01f * VII * TF - k01r * VII_TF)
2. R02: VIIa + TF <=> VIIa-TF
   rate = compartment * (k02f * VIIa * TF - k02r * VIIa_TF)
3. R03: Xa + VII-TF <=> Xa-VII-TF
   rate = compartment * (k03f * Xa * VII_TF - k03r * Xa_VII_TF)
4. R04: Xa-VII-TF => VIIa-TF + Xa
   rate = compartment * k04c * Xa_VII_TF
5. R05: IIa + VII-TF <=> IIa-VII-TF
   rate = compartment * (k05f * IIa * VII_TF - k05r * IIa_VII_TF)
6. R06: IIa-VII-TF => VIIa-TF + IIa
   rate = compartment * k06c * IIa_VII_TF
7. R07: X + VII-TF <=> X-VIIa-TF
   rate = compartment * (k07f * X * VII_TF - k07r * X_VIIa_TF)
8. R08: X-VII-TF => VIIa-TF + Xa
   rate = compartment * k08c * X_VII_TF
9. R09: IX + VIIa-TF <=> IX-VIIa-TF
   rate = compartment * (k09f * IX * VIIa_TF - k09r * IX_VIIa_TF)
10. R10: IX-VII-TF => VIIa-TF + IXa
   rate = compartment * k10c * IX_VII_TF
11. R11: VII + Xa <=> VII-Xa
   rate = compartment * (k11f * VII * Xa - k11r * VII_Xa)
12. R12: VII-Xa => VIIa + Xa
   rate = compartment * k12c * VII_Xa
13. R13: VII + IIa <=> VII-IIa
   rate = compartment * (k13f * VII * IIa - k13r * VII_IIa)
14. R14: VII-IIa => VIIa + IIa
   rate = compartment * k14c * VII_IIa
15. R15: V + IIa <=> V-IIa
   rate = compartment * (k15f * V * IIa - k15r * V_IIa)
16. R16: V-IIa => V + IIa
   rate = compartment * k16c * V_IIa
17. R17: VIII + IIa <=> VIII-IIa
   rate = compartment * (k17f * VIII * IIa - k17r * VIII_IIa)
18. R18: VIII-IIa => VIIIa + IIa
   rate = compartment * k18c * VIII_IIa
19. R19: Xa + IX <=> Xa-IX
   rate = compartment * (k19f * Xa * IX - k19r * Xa_IX)
20. R20: Xa-IX => Xa + IXa
   rate = compartment * k20c * Xa_IX
21. R21: Xa + V <=> Xa-V
   rate = compartment * (k21f * Xa * V - k21r * Xa_V)
22. R22: Xa-V => Xa + Va
   rate = compartment * k22c * Xa_V
23. R23: Xa + VIII <=> Xa-VIII
   rate = compartment * (k23f * Xa * VIII - k23r * Xa_VIII)
24. R24: Xa-VIII => Xa + VIIIa
   rate = compartment * k24c * Xa_VIII
25. R25: Xa + II <=> Xa-II
   rate = compartment * (k25f * Xa * II - k25r * Xa_II)
26. R26: Xa-II => IIa + Xa
   rate = compartment * k26c * Xa_II
27. R27: IX + P9s <=> IX-P9s
   rate = compartment * (k27f * IX * P9s - k27r * IX_P9s)
28. R28: IXa + P9s <=> IXa-P9s
   rate = compartment * (k28f * IXa * P9s - k28r * IXa_P9s)
29. R29: IXa + P9s* <=> IXa-P9s*
   rate = compartment * (k29f * IXa * P9s_0 - k29r * IXa_P9s_0)
30. R30: X + P10s <=> X-P10s
   rate = compartment * (k30f * X * P10s - k30r * X_P10s)
31. R31: Xa + P10s <=> Xa-P10s
   rate = compartment * (k31f * Xa * P10s - k31r * Xa_P10s)
32. R32: V + P5s <=> V-P5s
   rate = compartment * (k32f * V * P5s - k32r * V_P5s)
33. R33: Va + P5s <=> Va-P5s
   rate = compartment * (k33f * Va * P5s - k33r * Va_P5s)
34. R34: VIII + P8s <=> VIII-P8s
   rate = compartment * (k34f * VIII * P8s - k34r * VIII_P8s)
35. R35: VIIIa + P8s <=> VIIIa-P8s
   rate = compartment * (k35f * VIIIa * P8s - k35r * VIIIa_P8s)
36. R36: II + P2s <=> II-P2s
   rate = compartment * (k36f * II * P2s - k36r * II_P2s)
37. R37: IIa + P2s <=> IIa-P2s
   rate = compartment * (k37f * IIa * P2s - k37r * IIa_P2s)
38. R38: PL + Psub => AP-Psub
   rate = compartment * k38c * PL * Psub
39. R39: PL + Psub => PL-Psub
   rate = compartment * k39c * PL * Psub
40. R40: AP + Psub => AP-Psub
   rate = compartment * k40c * AP * Psub
41. R41: PL + AP <=> PL-AP
   rate = compartment * (k41f * PL * AP - k41r * PL_AP)
42. R42: PL-AP => 2 AP
   rate = compartment * k42c * PL_AP
43. R43: PL + AP-Psub <=> PL-AP-Psub
   rate = compartment * (k43f * PL * AP_Psub - k43r * PL_AP_Psub)
44. R44: PL-AP-Psub => AP + AP-Psub
   rate = compartment * k44c * PL_AP_Psub
45. R45: PL + IIa <=> PL-IIa
   rate = compartment * (k45f * PL * IIa - k45r * PL_IIa)
46. R46: PL-IIa => AP + IIa
   rate = compartment * k46c * PL_IIa
47. R47: PL-Psub + IIa <=> PL-Psub-IIa
   rate = compartment * (k47f * PL_Psub * IIa - k47r * PL_Psub_IIa)
48. R48: PL-Psub-IIa => AP-Psub + IIa
   rate = compartment * k48c * PL_Psub_IIa
49. R49: V-P5s + Xa-P10s <=> V-P5s-Xa-P10s
   rate = compartment * (k49f * V_P5s * Xa_P10s - k49r * V_P5s_Xa_P10s)
50. R50: V-P5s-Xa-P10s => Va-P5s + Xa-P10s
   rate = compartment * k50c * V_P5s_Xa_P10s
51. R51: V-P5s + IIa-P2s <=> V-P5s-IIa-P2s
   rate = compartment * (k51f * V_P5s * IIa_P2s - k51r * V_P5s_IIa_P2s)
52. R52: V-P5s-IIa-P10s => Va-P5s + IIa-P10s
   rate = compartment * k52c * V_P5s_IIa_P10s
53. R53: X-P10s + VIIIa-P8s-IXa-P9s <=> X-P10s-VIIIa-P8s-IXa-P9s
   rate = compartment * (k53f * X_P10s * VIIIa_P8s_IXa_P9s - k53r * X_P10s_VIIIa_P8s_IXa_P9s)
54. R54: X-P10s-VIIIa-P8s-IXa-P9s => Xa-P10s + VIIIa-P8s-IXa-P9s
   rate = compartment * k54c * X_P10s_VIIIa_P8s_IXa_P9s
55. R55: X-P10s + VIIIa-P8s-IXa-P9s* <=> X-P10s-VIIIa-P8s-IXa-P9s*
   rate = compartment * (k55f * X_P10s * VIIIa_P8s_IXa_P9s_0 - k55r * X_P10s_VIIIa_P8s_IXa_P9s_0)
56. R56: X-P10s-VIIIa-P8s-IXa-P9s => Xa-P10s + VIIIa-P8s-IXa-P9s
   rate = compartment * k56c * X_P10s_VIIIa_P8s_IXa_P9s
57. R57: VIII-P8s + Xa-P10s <=> VIII-P8s-Xa-P10s
   rate = compartment * (k57f * VIII_P8s * Xa_P10s - k57r * VIII_P8s_Xa_P10s)
58. R58: VIII-P8s-Xa-P10s => VIIIa-P8s + Xa-P10s
   rate = compartment * k58c * VIII_P8s_Xa_P10s
59. R59: VIII-P8s + IIa-P2s <=> VIII-P8s-IIa-P2s
   rate = compartment * (k59f * VIII_P8s * IIa_P2s - k59r * VIII_P8s_IIa_P2s)
60. R60: VIII-P8s-IIa-P10s => VIIIa-P8s + IIa-P10s
   rate = compartment * k60c * VIII_P8s_IIa_P10s
61. R61: II-P2s + Va-P5s-Xa-P10s <=> II-P2s-Va-P5s-Xa-P10s
   rate = compartment * (k61f * II_P2s * Va_P5s_Xa_P10s - k61f * II_P2s_Va_P5s_Xa_P10s)
62. R62: II-P2s-Va-P5s-Xa-P10s => IIa-P2s + Va-P5s-Xa-P10s
   rate = compartment * k62c * II_P2s_Va_P5s_Xa_P10s
63. R63: VIIIa-P8s + IXa-P9s <=> VIIIa-P8s-IXa-P9s
   rate = compartment * (k63f * VIIIa_P8s * IXa_P9s - k63r * VIIIa_P8s_IXa_P9s)
64. R64: VIIIa-P8s + IXa-P9s* <=> VIIIa-P8s-IXa-P9s*
   rate = compartment * (k64f * VIIIa_P8s * IXa_P9s_0 - k64r * VIIIa_P8s_IXa_P9s_0)
65. R65: Va-P5s + Xa-P10s <=> Va-P5s-Xa-P10s
   rate = compartment * (k65f * Va_P5s * Xa_P10s - k65r * Va_P5s_Xa_P10s)
66. R66: Xa-P10s + IX-P9s <=> Xa-P10s-IX-P9s
   rate = compartment * (k66f * Xa_P10s * IX_P9s - k66r * Xa_P10s_IX_P9s)
67. R67: Xa-P10s-IX-P9s => Xa-P10s + IX-P9s
   rate = compartment * k67c * Xa_P10s_IX_P9s
68. R68: APC + VIIIa-P8s <=> APC-VIIIa-P8s
   rate = compartment * (k68f * APC * VIIIa_P8s - k68r * APC_VIIIa_P8s)
69. R69: APC-VIIIa-P8s => APC + VIIIa-P8s-i
   rate = compartment * k69c * APC_VIIIa_P8s
70. R70: APC + Va-P8s <=> APC-Va-P8s
   rate = compartment * (k70f * APC * Va_P8s - k70r * APC_Va_P8s)
71. R71: APC-Va-P8s => APC + Va-P8s-i
   rate = compartment * k71c * APC_Va_P8s
72. R72: APC + Va-P5s-Xa-P10s <=> APC-Va-P5s-Xa-P10s
   rate = compartment * (k72f * APC * Va_P5s_Xa_P10s - k72r * APC_Va_P5s_Xa_P10s)
73. R73: APC-Va-P5s-Xa-P10s => APC + Va-P5s-Xa-P10s-i
   rate = compartment * k73c * APC_Va_P5s_Xa_P10s
74. R74: APC + VIIIa-P8s-IXa-P9s <=> APC-VIIIa-P8s-IXa-P9s
   rate = compartment * (k74f * APC * VIIIa_P8s_IXa_P9s - k74r * APC_VIIIa_P8s_IXa_P9s)
75. R75: APC-VIIIa-P8s-IXa-P9s => APC + VIIIa-P8s-IXa-P9s-i
   rate = compartment * k75c * APC_VIIIa_P8s_IXa_P9s
76. R76: APC + VIIIa-P8s-IXa-P9s* <=> APC-VIIIa-P8s-IXa-P9s*
   rate = compartment * (k76f * APC * VIIIa_P8s_IXa_P9s_0 - k76r * APC_VIIIa_P8s_IXa_P9s_0)
77. R77: APC-VIIIa-P8s-IXa-P9s* => APC + VIIIa-P8s-IXa-P9s*-i
   rate = compartment * k77c * APC_VIIIa_P8s_IXa_P9s_0
78. R78: TFPI + Xa <=> TFPI-Xa
   rate = compartment * (k78f * TFPI * Xa - k78r * TFPI_Xa)
79. R79: TFPI-Xa + VIIa-TF <=> TFPI-Xa-VIIa-TF
   rate = compartment * (k79f * TFPI_Xa * VIIa_TF - k79r * TFPI_Xa_VIIa_TF)
80. R80: TFPI + Xa-VIIa-TF <=> TFPI-Xa-VIIa-TF
   rate = compartment * (k80f * TFPI * Xa_VIIa_TF - k80r * TFPI_Xa_VIIa_TF)
81. R81: IIa => IIa-i
   rate = compartment * k81c * IIa
82. R82: ATIII + IXa <=> ATIII-IXa
   rate = compartment * (k82f * ATIII * IXa - k82r * ATIII_IXa)
83. R83: ATIII-IXa => ATIII + IXa-i
   rate = compartment * k83c * ATIII_IXa
84. R84: ATIII + Xa <=> ATIII-Xa
   rate = compartment * (k84f * ATIII * Xa - k84r * ATIII_Xa)
85. R85: ATIII-Xa => ATIII + Xa-i
   rate = compartment * k85c * ATIII_Xa
86. R86: ATIII + IIa <=> ATIII-IIa
   rate = compartment * (k86f * ATIII * IIa - k86r * ATIII_IIa)
87. R87: ATIII-IIa => ATIII + IIa-i
   rate = compartment * k87c * ATIII_IIa
88. R88: ATIII + VIIa-TF <=> VIIa-TF-ATIII
   rate = compartment * (k88f * ATIII * VIIa_TF - k88r * VIIa_TF_ATIII)
89. R89: PC + IIa <=> PC-IIa
   rate = compartment * (k89f * PC * IIa - k89r * PC_IIa)
90. R90: PC-IIa => APC + IIa
   rate = compartment * k90c * PC_IIa
91. R91: IIa + TM <=> IIa-TM
   rate = compartment * (k91f * IIa * TM - k91r * IIa_TM)
92. R92: IIa-TM + PC <=> IIa-TM-PC
   rate = compartment * (k92f * IIa_TM * PC - k92r * IIa_TM_PC)
93. R93: IIa-TM-PC => IIa-TM + APC
   rate = compartment * k93c * IIa_TM_PC

Rules and equations
- time_minutes = time / 60
- II_0 = {1700 if Case = 0; otherwise {1700 if Case = 1; otherwise {1400 if Case = 2; otherwise {1400 if Case = 3; otherwise 1400}}}}
- VII_0 = {0 if Case = 0; otherwise {0 if Case = 1; otherwise {0 if Case = 2; otherwise {0 if Case = 3; otherwise 10}}}}
- VIIa_0 = {0 if Case = 0; otherwise {0 if Case = 1; otherwise {0 if Case = 2; otherwise {0 if Case = 3; otherwise 0.5}}}}
- TF_0 = {0 if Case = 0; otherwise {0 if Case = 1; otherwise {0 if Case = 2; otherwise {0 if Case = 3; otherwise 0.001}}}}
- TF_VIIa_0 = {0.00125 if Case = 0; otherwise {0.00125 if Case = 1; otherwise {0.00125 if Case = 2; otherwise {0.005 if Case = 3; otherwise 0}}}}
- V_0 = {20 if Case = 0; otherwise {20 if Case = 1; otherwise {20 if Case = 2; otherwise {20 if Case = 3; otherwise 20}}}}
- VIII_0 = {0.7 if Case = 0; otherwise {0.7 if Case = 1; otherwise {0.7 if Case = 2; otherwise {0.7 if Case = 3; otherwise 0.3}}}}
- IX_0 = {90 if Case = 0; otherwise {90 if Case = 1; otherwise {90 if Case = 2; otherwise {90 if Case = 3; otherwise 70}}}}
- X_0 = {170 if Case = 0; otherwise {170 if Case = 1; otherwise {170 if Case = 2; otherwise {170 if Case = 3; otherwise 135}}}}
- TFPI_0 = {0 if Case = 0; otherwise {0 if Case = 1; otherwise {2.5 if Case = 2; otherwise {0 if Case = 3; otherwise 3}}}}
- ATIII_0 = {0 if Case = 0; otherwise {0 if Case = 1; otherwise {0 if Case = 2; otherwise {0 if Case = 3; otherwise 3000}}}}
- PC_0 = {0 if Case = 0; otherwise {0 if Case = 1; otherwise {65 if Case = 2; otherwise {0 if Case = 3; otherwise 0}}}}
- TM_0 = {0 if Case = 0; otherwise {0 if Case = 1; otherwise {0 if Case = 2; otherwise {0 if Case = 3; otherwise 0}}}}
- PL_0 = {0.00015 if Case = 0; otherwise {0.00015 if Case = 1; otherwise {0.00015 if Case = 2; otherwise {0.00015 if Case = 3; otherwise 0.00015}}}}
- Psub_0 = {0.0001 if Case = 0; otherwise {0.0001 if Case = 1; otherwise {0.0001 if Case = 2; otherwise {0.0001 if Case = 3; otherwise 0.0001}}}}
- P2s_0 = {50 if Case = 0; otherwise {50 if Case = 1; otherwise {50 if Case = 2; otherwise {20 if Case = 3; otherwise 0.5}}}}
- P5s_0 = {0 if Case = 50; otherwise {50 if Case = 1; otherwise {50 if Case = 2; otherwise {50 if Case = 3; otherwise 50}}}}
- P8s_0 = {5e-10 if Case = 0; otherwise {5e-10 if Case = 1; otherwise {5e-10 if Case = 2; otherwise {5e-10 if Case = 3; otherwise 5e-06}}}}
- P9s_0_0 = {50 if Case = 0; otherwise {50 if Case = 1; otherwise {50 if Case = 2; otherwise {20 if Case = 3; otherwise 5e-08}}}}
- P9s__0 = {50 if Case = 0; otherwise {50 if Case = 1; otherwise {50 if Case = 2; otherwise {20 if Case = 3; otherwise 5e-08}}}}
- P10s_0 = {50 if Case = 0; otherwise {50 if Case = 1; otherwise {50 if Case = 2; otherwise {20 if Case = 3; otherwise 150}}}}

Parameters
k01f = 0.05; k01r = 0.005; k02f = 0.05; k02r = 0.005; k03f = 0.005; k03r = 1; k04c = 0.005; k05f = 0.000392; k05r = 1; k06c = 0.000392; k07f = 0.1; k07r = 5.5
k08c = 1.4; k09f = 0.1; k09r = 2.2; k10c = 0.47; k11f = 0.1; k11r = 1; k12c = 0.5; k13f = 0.1; k13r = 10; k14c = 0.5; k15f = 0.1; k15r = 7.2
k16c = 0.26; k17f = 0.1; k17r = 15; k18c = 0.9; k19f = 0.1; k19r = 1.5; k20c = 0.023; k21f = 0.1; k21r = 1; k22c = 0.043; k23f = 0.1; k23r = 2.1
k24c = 0.023; k25f = 7.5e-06; k25r = 1e-09; k26c = 7.5e-06; k27f = 0.01; k27r = 0.025; k28f = 0.01; k28r = 0.025; k29f = 0.01; k29r = 0.025; k30f = 0.1; k30r = 0.025
k31f = 0.1; k31r = 0.025; k32f = 5.7; k32r = 0.17; k33f = 5.7; k33r = 0.17; k34f = 0.05; k34r = 0.17; k35f = 0.05; k35r = 0.17; k36f = 0.01; k36r = 5.9
k37f = 0.01; k37r = 2.042; k38c = 0.9; k39c = 20; k40c = 0.2; k41f = 5e-07; k41r = 1; k42c = 5e-07; k43f = 5e-07; k43r = 1; k44c = 5e-07; k45f = 3e-07
k45r = 1; k46c = 3e-07; k47f = 0.03; k47r = 0.01; k48c = 0.009; k49f = 0.1; k49r = 1; k50c = 4.6; k51f = 0.0173; k51r = 1; k52c = 4.6; k53f = 0.1
k53r = 0.01; k54c = 20; k55f = 0.1; k55r = 0.01; k56c = 20; k57f = 0.1; k57r = 2.1; k58c = 0.023; k59f = 0.1; k59r = 15; k60c = 0.9; k61f = 0.1
k61r = 0.05; k62c = 30; k63f = 0.1; k63r = 0.4; k64f = 0.1; k64r = 0.4; k65f = 1; k65r = 1; k66f = 0.001; k66r = 1.5; k67c = 0.023; k68f = 0.12
k68r = 1; k69c = 0.5; k70f = 0.12; k70r = 1; k71c = 0.5; k72f = 0.12; k72r = 1; k73c = 0.5; k74f = 0.12; k74r = 1; k75c = 0.5; k76f = 0.12
k76r = 1; k77c = 0.5; k78f = 0.0016; k78r = 0.00033; k79f = 0.001; k79r = 0.0011; k80f = 0.32; k80r = 0.00011; k81c = 0.000135; k82f = 4.9e-07; k82r = 1e-09; k83c = 4.9e-07
k84f = 0.0002; k84r = 1e-09; k85c = 1.5e-06; k86f = 1.5e-05; k86r = 1e-09; k87c = 4.75e-06; k88f = 2.5e-07; k88r = 1e-09; k89f = 1.003e-06; k89r = 1e-09; k90c = 0.000167; k91f = 0.03
k91r = 0.045; k92f = 0.00014; k92r = 0.5; k93c = 40; Case = 4

Initial assignments
- TF = TF_0
- VII = VII_0
- VIIa = VIIa_0
- VIIa_TF = TF_VIIa_0
- X = X_0
- IX = IX_0
- V = V_0
- VIII = VIII_0
- II = II_0
- P9s = P9s_0_0
- P9s_0 = P9s__0
- P10s = P10s_0
- P5s = P5s_0
- P8s = P8s_0
- P2s = P2s_0
- PL = PL_0
- Psub = Psub_0
- TFPI = TFPI_0
- ATIII = ATIII_0
- PC = PC_0
- TM = TM_0

This is Luan2007 - Blood coagulation model combining previous models and platelet activation (BioModels MODEL1806050001).

Publication: PMID 17658944
Annotated as: GO:0007596, GO:0030168

Mathematical model combining previous models (Jones1994, Leipoldt1995, Kuhursky2001, Hockin2002) into one model with platelet activation.
Publication: Computationally derived points of fragility of a human cascade are consistent with current therapeutic strategies. | Luan D, Zai M, Varner JD | PLoS computational biology , 7/ 2007 , Volume 3 , Issue 7 , pages: e142 , PubMed ID: 17658944 | Department of Chemical and Biomolecular Engineering, Cornell University, Ithaca, New York, USA. | The role that mechanistic mathematical modeling and systems biology will play in molecular medicine and clinical development remains uncertain. In this study, mathematical modeling and sensitivity analysis were used to explore the working hypothesis that mechanistic models of human cascades, despite model uncertainty, can be computationally screened for points of fragility, and that these sensitive mechanisms could serve as therapeutic targets. We tested our working hypothesis by screening a model of the well-studied coagulation cascade, developed and validated from literature. The predicted sensitive mechanisms were then compared with the treatment literature. The model, composed of 92 proteins and 148 protein-protein interactions, was validated using 21 published datasets generated from two different quiescent in vitro coagulation models. Simulated platelet activation and thrombin generation profiles in the presence and absence of natural anticoagulants were consistent with measured values, with a mean correlation of 0.87 across all trials. Overall state sensitivity coefficients, which measure the robustness or fragility of a given mechanism, were calculated using a Monte Carlo strategy. In the absence of anticoagulants, fluid and surface phase factor X/activated factor X (fX/FXa) activity and thrombin-mediated platelet activation were found to be fragile, while fIX/FIXa and fVIII/FVIIIa activation and activity were robust. Both anti-fX/FXa and direct thrombin inhibitors are important classes of anticoagulants; for example, anti-fX/FXa inhibitors have FDA approval for the prevention of venous thromboembolism following surgical intervention and as an initial treatment for deep venous thrombosis and pulmonary embolism. Both in vitro and in vivo experimental evidence is reviewed supporting the prediction that fIX/FIXa activity is robust. When taken together, these results support our working hypothesis that computationally derived points of fragility of human relevant cascades could be used as a rational basis for target selection despite model uncertainty.